A pathway in Rattus norvegicus.

How the pathway is wired:
- cAMP leads to PKA (Prkaca)
- PKA (Prkaca) leads to R
- (SYN1A, SNAP23) -- N
- (SYN1A, SNAP23) inhibits PKA (Prkaca)
- R -- N
- PP2A (Ppp2ca) -- PDZ1 (Pdzk1)
- RACK1 -- PDZ1 (Pdzk1)
- PLC zeta (Plcz1) -- NHERF1
- ERM BD -- Ezrin
- Ezrin -- PKA (Prkaca)
- ERM BD -- PLC b3 (Plcb3)
- (PLC b2 (Plcb2), PLC b1 (Plcb1)) -- ERM BD:NHERF1 complex
- (PLC b2 (Plcb2), PLC b1 (Plcb1)) leads to (PKC (Prkcg), Rho GTPase)

Also drawn, without a connecting line: CFTR; b2-AR (Adrb2); NBD1; NBD2

Members (19): Prkaca, Plcz1, Plcb2, Adrb2, Syn1, Plcb1, Prkcg, Cftr, Pdzk1, Plcb3, Nherf2, Prkaa2, Snap23, Rack1, Rho GTPase, Camp, Ppp2ca, Nherf1, Ezr

This is the pathway: CFTR activity in the plasma membrane
Organism: Rattus norvegicus. WikiPathways WP1488.
Classified as: chloride ion transport pathway

Mechanisms that regulate the Cl excretion by CFTR channel.

Diagram labels: CFTR; b2-AR; LPA2-R; Epithelial cell
References:
- Guggino WB et al. (2006) New insights into cystic fibrosis: molecular switches that regulate CFTR. Nat Rev Mol Cell Biol. PMID 16723978